MNXR133509: prostaglandin-F synthase

Reaction: Unknown (MNXM1104963) + NADP(+) (MNXM5) = NADPH (MNXM738702) + prostaglandin A2 (MNXM7702)
Not balanced or not checked.
EC numbers: 1.1.1.188 (prostaglandin-F synthase)

The same reaction in each source database:
- SABIO-RK 7835: H+ + NADPH + Prostaglandin A2 = Unknown + NADP+
